Regulon: RutR regulon
Species: Burkholderia pseudomallei K96243
Database: RegPrecise 3
Biological process: Pyrimidine utilization
Effector: Uracil
Regulator family: TetR
Regulator locus tag: BPSS0273
Regulog: RutR - Burkholderia
Regulator type: Transcription factor
Regulation mode: repressor (activator)
Size: 1 genes in 1 operons
Method: comparative genomics reconstruction; positions are relative to the first gene's start codon

Regulated operons:
- rutR. Site: TCCTGTCCGAATGGTCAGGT at -160 (score 6.7). Genes: rutR (BPSS0273): Transcriptional regulator RutR of pyrimidine catabolism, TetR family.
